Kinase or kinase group: MAPK3 (mitogen-activated protein kinase 3)
Species: Mus musculus
Database: Phospho.ELM

Substrates and sites (6):
- Cebpb (CCAAT/enhancer binding protein beta): T188 STSSSSSPPGTPSPADAKAAP; PMID 15367685
- Elk1 (ETS transcription factor ELK1): S384 PPSIHFWSTLSPIAPRSPAKL; S390 WSTLSPIAPRSPAKLSFQFPS; PMID 7889942
- Ets2 (Ets proto-oncogene 2, transcription factor): T72 DSASCELPLLTPCSKAVMSQA; PMID 9710599
- Mapkapk2 (MAP kinase-activated protein kinase 2): T208 KETTSHNSLTTPCYTPYYVAP; T320 WIMQSTKVPQTPLHTSRVLKE; PMID 7592979
- Pgr (progesterone receptor): S294 EQDSPIAPGRSPLATTVVDFI; PMID 12529413
- Pla2g4a (phospholipase A2, group IVA (cytosolic, calcium-dependent)): S505 GLNLNTSYPLSPLRDFSSQDS; PMID 8381049
